iECIAI39_1322: Anaplerotic Reactions
Organism: Escherichia coli IAI39
8 reactions and 10 genes.

- Isocitrate => Glyoxylate + Succinate in the cytosol. Isocitrate lyase (EC 4.1.3.1), encoded by aceA. Rhea 13248, 13245; KEGG R00479; MetaNetX MNXR100789.
- Acetyl-CoA + Glyoxylate + H2O => CoA + H+ + L-Malate in the cytosol. Malate synthase (EC 2.3.3.9), encoded by aceB or glcB. Rhea 18181, 18182; KEGG R00472; MetaNetX MNXR101347.
- L-Malate + NAD+ => CO2 + NADH + Pyruvate in the cytosol. Malic enzyme (NAD) (EC 1.1.1.38, 1.1.1.39), encoded by sfcA. Rhea 12655, 12654; KEGG R00214; MetaNetX MNXR101446.
- L-Malate + NADP+ => CO2 + NADPH + Pyruvate in the cytosol. Malic enzyme (NADP) (EC 1.1.1.40), encoded by maeB. Rhea 18255, 18256; KEGG R00216; MetaNetX MNXR101443.
- H2O + Diphosphate => H+ + 2 Phosphate in the cytosol. Inorganic diphosphatase (EC 3.6.1.1), encoded by surE or ppa or ppx. Rhea 24577, 24576; KEGG R00004; MetaNetX MNXR100808.
- H2O + Inorganic triphosphate => H+ + Phosphate + Diphosphate in the cytosol. Inorganic triphosphatase (EC 3.6.1.25), encoded by ppx or surE. Rhea 14158, 14160; KEGG R00138; MetaNetX MNXR103069.
- CO2 + H2O + Phosphoenolpyruvate => H+ + Oxaloacetate + Phosphate in the cytosol. Phosphoenolpyruvate carboxylase (EC 4.1.1.31), encoded by ppc. Rhea 23073, 23072; KEGG R00345; MetaNetX MNXR103096.
- ATP + Oxaloacetate => ADP + CO2 + Phosphoenolpyruvate in the cytosol. Phosphoenolpyruvate carboxykinase (EC 4.1.1.49), encoded by pck. Rhea 18620, 18618; KEGG R00341; MetaNetX MNXR103099.

Genes: aceA, aceB, glcB, sfcA, maeB, surE, ppa, ppx, ppc, pck